LPS oligosaccharide biosynthesis in Helicobacter pylori (Campylobacter pylori)

Class: Lipopolysaccharide biosynthesis

Member: Alpha-(1,3)-fucosyltransferase FucT, gene fucT, UniProt O30511, EC 2.4.1.152
  a beta-D-galactosyl-(1->4)-N-acetyl-beta-D-glucosaminyl derivative + GDP-beta-L-fucose = a beta-D-galactosyl-(1->4)-[alpha-L-fucosyl-(1->3)]-N-acetyl-beta-D-glucosaminyl derivative + GDP + H(+) [RHEA:14257] PMID:12676935, PMID:16150700, PMID:16800635, PMID:17251184, PMID:9261149
  Location: Membrane; Peripheral membrane protein. Cytoplasm
  Function: Involved in the biosynthesis of the Lewis X (LeX) trisaccharide of the lipopolysaccharide (LPS) O-antigen. Catalyzes the addition of fucose in alpha 1-3 linkage to Gal-beta-1-4-GlcNAc-beta-O-R (LacNAc-R) type II acceptor.
  Evidence for the pathway: curator inference (PMID:12676935, PMID:16150700, PMID:16800635, PMID:17251184)
